CLPTM1L (Homo sapiens): relations recorded in Comparative Toxicogenomics Database
Gene-to-gene relations here were derived automatically, often by joining two papers through a shared chemical. They need not mean that one gene acts on the other.

CLPTM1L controls expression of BCL2L1 [PMID 22675468].
CLPTM1L is affected by Arsenic [PMID 25304211]; CGP 52608 [PMID 28238834]; Lactic Acid [PMID 30851411]; N-methyl-4-phenylpyridinium [PMID 24810058]; Zinc deficiency [PMID 22171008]; aflatoxin B1 [PMID 30157460]; all-trans-retinoic acid [PMID 33167477]; arsenite(3-) [PMID 23974009]; benzo[a]pyrene [PMID 27901495]; bisphenol A [PMID 21786754, 30903817]; diallyl trisulfide [PMID 34995734]; hydrogen peroxide [PMID 20044591]; ivermectin [PMID 32959892]; ribonucleotide; sunitinib [PMID 31533062]; valproic acid [PMID 23179753, 25979313, 27188386, 29154799].
CLPTM1L is in a complex with RORA.